Organism: Homo sapiens

Ligands in cell-cell communication lists:
1. 5-Aminolevulinic acid: listed by MEBOCOST; metabolite transporter; PMID 31989647

Receptor: TSPO2
Protein name: Translocator protein 2